Compound: Scilliroside
KEGG compound C08880
Also called: Scillirosidin 3-O-beta-D-glucoside

[Properties]
  Formula: C32H44O12
  Exact mass: 620.2833
  Mol weight: 620.68

[Classification]
  Compounds with biological roles > Steroids > 24-Carbon atoms > Bufanolide derivatives
  Lipids > ST  Sterol lipids > ST01 Sterols > ST0113 Bufanolides and derivatives
  Phytochemical compounds > Terpenoids > Steroids > Bufanolide
  Pesticides > Obsolete pesticides > Rodenticides > Others

[Cross-references]
  CAS: 507-60-8
  PubChem: 11073
  LIPIDMAPS: LMST01130007
  KNApSAcK: C00003637
  NIKKAJI: J3.638B
